Khandibharad2022 - IL-12 regulation by IL-10 in Leishmaniasis (BioModels MODEL2012040002)

In this model, TLR2-TLR6 mediates MyD88 pathway gets activated, which activates IL-12 production and induces iNOS expression when the Macrophage is infected with Leishmania parasite. The early induction of IL-10 takes place which leads to the induction of NFIL3, HDAC3, and SHP-1. They inhibit IL-12 production and thus hamper IL-12 induced IFN-gamma mediated; Nitric oxide production. A key transcription factor NFAT5 connects IL-12 and IL-10 pathways. It upregulates IL-12 and downregulates IL-10. In this model, NFAT5 is downregulated which is also inhibiting IL-12.

Compartments: cytoplasm (size 1); PM (size 1); PM PM (size 1); nucleus (size 1)

Species
- IRAK4: symbol mw49e71a6e_f46c_4053_995c_d061c5b26665; in cytoplasm; initial 1000
- P-IRAK1: symbol mwcd7981c1_9ab8_4da0_8988_e8a48a155510; in cytoplasm; initial 2000
- Activated TRAF6: symbol mw272e69cd_f667_4c8b_b20c_b6bfb92265b2; in cytoplasm; initial 3000
- TAB1: symbol mw6167ed2c_b622_4aab_94e6_3754678f7261; in cytoplasm; initial 1200
- TAB2: symbol mw221971d1_ce75_4c4d_bdc2_9bdd6a338262; in cytoplasm; initial 1200
- Uev1A: symbol mwf17ae875_af88_4db8_9258_cd8beb914829; in cytoplasm; initial 1200
- UBC13: symbol mwa5f84ac5_ef95_4655_b322_da19bbe95e0c; in cytoplasm; initial 1200
- IKB Kinase: symbol mw4df5eb2a_bdf2_4b23_9edc_6d6b15e7185d; in cytoplasm; initial 100
- IKB p65 p50: symbol mwdc0b1e9c_8b4b_4bc9_a94b_f8aa945ecd4d; in cytoplasm; initial 4500; fixed
- Active p65 p50: symbol mwbd3230d1_c648_4f13_bd32_ebcbcd5d2a83; in cytoplasm; initial 100
- MyD88: symbol mw4c4921f7_ff53_4209_8709_e6392e50f814; in cytoplasm; initial 3000
- species_2 [cytoplasm]: symbol mwac7296ad_6d64_4afa_a238_9d6f4879d649; initial 0
- JAK1: symbol mw80f437f9_01d1_4d9d_bb77_f53f8b8a52e0; in cytoplasm; initial 10
- JAK 2: symbol mw40a155a0_ba9c_4e22_a4f6_8d2e3bdad47e; in cytoplasm; initial 10
- 2- STAT4: symbol mw7c679e26_12f4_4982_9ac1_cd6cd73a4e7d; in cytoplasm; initial 40
- 2- STAT1: symbol mw2f61c122_1666_49aa_9686_ae78f4241be7; in cytoplasm; initial 25
- Tyk2: symbol mwb7196dd8_a1b3_4b1d_a9ce_9b5a111d4402; in cytoplasm; initial 800
- Jak2: symbol mw06cf1b41_89ba_4524_81a6_1ffdd38fc6b0; in cytoplasm; initial 800
- 2-STAT 3 [cytoplasm]: symbol mw692a3b0d_eff6_49df_b10c_0b93db4457eb; initial 3200
- NFIL3 [cytoplasm]: symbol mwb5efcf8a_e796_4ae2_96a5_e60394ebf303; initial 5000
- HDAC3 [cytoplasm]: symbol mwdea83499_f794_433b_841b_e2293561e313; initial 3000
- NFAT5 [cytoplasm]: symbol mwa551bfeb_637b_4ae3_8818_9b6beb4f2775; initial 10
- IKK activation complex: symbol mw3d21cf30_3397_4719_9af5_ae2680358461; in cytoplasm; initial 1000
- IFN gamma [cytoplasm]: symbol mw71e2a0cf_cc5b_4cd2_93ae_4e19d7cb4ace; initial 60
- TPL2: symbol mwabb29369_6451_4473_837e_03bd8e4ec7de; in cytoplasm; initial 1000
- MEK1/2: symbol mw25c9e3dd_a064_4eb3_889e_72b3f420633d; in cytoplasm; initial 1000
- ERK1/2: symbol mwc8f1b6f8_4270_4516_976e_f68628f89c9f; in cytoplasm; initial 500
- IL-10 [cytoplasm]: symbol mw645dd160_00ce_4720_a9e7_f0ef215d6a67; initial 2000
- IL-12 [cytoplasm]: symbol mw241110e6_c76d_4849_a944_bb9aca277371; initial 0
- JAK2: symbol mw1588bb7d_d162_4c59_8522_5b5db8f396cd; in cytoplasm; initial 1
- TYk2: symbol mwd46fd9d1_d24a_40d1_a6aa_68ff2c972743; in cytoplasm; initial 1
- 2 STAT4 [cytoplasm]: symbol mwb36913a3_2736_46f9_8990_ada20a8f5294; initial 0
- IFN g: symbol mw1a35c486_7d05_4436_9876_766365a69447; in cytoplasm; initial 60
- SHP-1: symbol mwa62073e4_ebdd_4885_9f30_9bee31739b3e; in cytoplasm; initial 3000
- LPG: symbol mwef13a3ed_9e75_4720_8d50_8afce1d93b2b; in PM; initial 1000; fixed
- TLR2: symbol mwa04b1cb7_3fa6_47f8_978a_04f9787598d1; in PM; initial 1000; fixed
- TLR6: symbol mw3036e8a0_66dd_429f_bb8d_6a2343fabc31; in PM; initial 1000; fixed
- TLR-LPGcomplex: symbol mw33b1781c_334d_40ac_bd64_4ba40afb1cde; in PM; initial 2000
- Il-12RB1: symbol mw8d81f65f_093b_4adb_9138_d99ece52519e; in PM; initial 1000
- species_1: symbol mwf10620bb_dbc8_4c0d_8a81_cfce66aaf67b; in PM; initial 0
- species_2 [PM]: symbol mw8b00ecf5_dcd2_4446_a214_7ecc4b36671f; initial 0
- IFNgR: symbol mw3cfafb6e_ff8f_4498_a6ec_01f5ab3724aa; in PM; initial 2000; fixed
- IFNg/R complex: symbol mw224f4f33_f431_4af6_a8c9_89a753580eeb; in PM; initial 200; fixed
- species_3: symbol mwd9b939c6_ab62_4e6f_838b_d147f837ca77; in PM; initial 0
- species_5: symbol mw221d4a9e_5c5e_4a1e_982f_8af9beb4faa0; in PM; initial 0
- PM IL-12: symbol mw39ca74e2_1c55_4087_97ae_0aaf77418891; in PM; initial 6
- PM IFN g: symbol mw8449a7b9_241f_49e1_9b2b_d137930055ce; in PM; initial 1000; fixed
- IL-10R: symbol mwfa4176a5_a848_49c5_81ff_19fec6fbb2ad; in PM; initial 1000; fixed
- IL-10 [PM]: symbol mw4bfc211e_041a_431f_abc7_c6d89a91399f; initial 1000; fixed
- IL-10/R complex: symbol mwcf0802e4_28be_47eb_ad3b_d033b212a41a; in PM; initial 1700
- TLR4: symbol mwabd72bd3_7d19_4587_b351_b3464609a618; in PM; initial 1000; fixed
- LPG/TLR4 complex: symbol mwa2e3bd36_d13c_444d_8524_8dde7ab9898c; in PM; initial 1000
- IL-12 [PM]: symbol mw9525fee4_0aeb_48af_9b26_acd0f29f5f41; initial 0
- IL-12 R: symbol mwf3313559_d81a_40de_ad12_a7cb77535eef; in PM; initial 0; fixed
- IL-12/R: symbol mwa208a67f_54b6_45ef_b4fd_90fe667287c4; in PM; initial 0
- IL-12 [PM PM]: symbol mw1af1e3ae_f94a_44ff_814b_7cb12a76c0c8; initial 0
- NFKB: symbol mw25b7de0b_8f05_4724_9915_c3ec9c6e62f7; in nucleus; initial 0
- species_2 [nucleus]: symbol mw2fc9376c_d11a_4d3e_9c4d_615935117e7b; initial 0
- NF KB: symbol mw1c6287b4_64fe_498e_bc2b_6be99458ad39; in nucleus; initial 1000
- IL-12 [nucleus]: symbol mwf18d917a_09c3_46a6_bed7_761d60efa89f; initial 3000
- 2 STAT1: symbol mw3aa3958c_0296_4487_aa0b_2ab2c389a024; in nucleus; initial 20
- iNOS: symbol mw58be924d_0ca4_470f_b158_1cb9384e8924; in nucleus; initial 10
- NFAT5 [nucleus]: symbol mw5db10738_4ba9_4433_a25d_768f94e11908; initial 5
- 2-STAT 3 [nucleus]: symbol mw8787fad4_4fd3_434b_a6b9_201fb61a7506; initial 3200
- NFIL3 [nucleus]: symbol mwcf4d4821_fe33_4cca_b43e_307dcbb54f67; initial 2000
- HDAC3 [nucleus]: symbol mwcf3aa671_a394_422e_85ec_64d954a8371e; initial 3000
- SP-1: symbol mw920335cb_50f6_483f_a8d8_ca9ba1a2d84b; in nucleus; initial 4000
- IL-10 [nucleus]: symbol mw68941261_c4c4_4390_a3fc_f73d5a4431f5; initial 2000
- 2 STAT4 [nucleus]: symbol mw7f199dc2_0a62_45d7_a1dd_2ccbeb02e27b; initial 0
- IFN gamma [nucleus]: symbol mw63fba740_8c32_4308_b27f_a5c1eea2221b; initial 50
- NLRP3: symbol mw3cfa2abe_7a36_4463_9e88_2fa5a5376dd0; in nucleus; initial 15

Reactions
1. reaction_1: LPG + TLR2 + TLR6 => TLR-LPGcomplex
   rate = mw2407b44f_896a_4629_9903_d904ecd2527a * mwef13a3ed_9e75_4720_8d50_8afce1d93b2b * mwa04b1cb7_3fa6_47f8_978a_04f9787598d1 * mw3036e8a0_66dd_429f_bb8d_6a2343fabc31
   with mw2407b44f_896a_4629_9903_d904ecd2527a (kForward1) = 9e-09 1/(molecule*molecule*second)
2. reaction_2: TLR-LPGcomplex => MyD88
   rate = mwa8a2d315_3b3e_45a0_b434_f902745aed3b * mw33b1781c_334d_40ac_bd64_4ba40afb1cde
   with mwa8a2d315_3b3e_45a0_b434_f902745aed3b (kForward1) = 1e-09 1/second
3. reaction_3: IRAK4 + MyD88 => IRAK4 + P-IRAK1
   rate = mwd60c2e47_8f74_4140_96f4_829139a212bc * mw4c4921f7_ff53_4209_8709_e6392e50f814 / (mwc0f4763d_92e9_440c_be6e_5c5b54fc9c2a + mw4c4921f7_ff53_4209_8709_e6392e50f814)
   with mwd60c2e47_8f74_4140_96f4_829139a212bc (Vm1) = 30 molecule/second, mwc0f4763d_92e9_440c_be6e_5c5b54fc9c2a (Km1) = 10 molecule
4. reaction_4: P-IRAK1 => Activated TRAF6
   rate = mwe3445108_b215_4ddc_bee9_db26b597077d * mwcd7981c1_9ab8_4da0_8988_e8a48a155510 / (mwa4ab3320_78a0_4a54_b13a_46fca6838e0a + mwcd7981c1_9ab8_4da0_8988_e8a48a155510)
   with mwa4ab3320_78a0_4a54_b13a_46fca6838e0a (Km1) = 10 molecule, mwe3445108_b215_4ddc_bee9_db26b597077d (Vm1) = 15 molecule/second
5. reaction_5: Activated TRAF6 => IKK activation complex
   rate = mwa6ac3c88_ccdd_457d_99b0_5b9659cd1cbe * mw272e69cd_f667_4c8b_b20c_b6bfb92265b2
   with mwa6ac3c88_ccdd_457d_99b0_5b9659cd1cbe (kForward1) = 0.01 1/second
6. reaction_6: IKB Kinase => Active p65 p50 + IKB Kinase
   rate = mw2957d3c4_a8e5_4fd8_ab1e_770f129cdf41 * mw4df5eb2a_bdf2_4b23_9edc_6d6b15e7185d / (mw337a9d7a_2f57_4a21_be22_f06e4c0904fe + mw4df5eb2a_bdf2_4b23_9edc_6d6b15e7185d)
   with mw337a9d7a_2f57_4a21_be22_f06e4c0904fe (Km1) = 8 molecule, mw2957d3c4_a8e5_4fd8_ab1e_770f129cdf41 (Vm1) = 10 molecule/second
7. reaction_7: Active p65 p50 => NF KB
   rate = mw0e7e0545_ceb5_42cf_869c_c4096c5e58de * mwbd3230d1_c648_4f13_bd32_ebcbcd5d2a83
   with mw0e7e0545_ceb5_42cf_869c_c4096c5e58de (kForward1) = 0.1 1/second
8. reaction_13: IFNgR + PM IFN g => IFNg/R complex
   rate = mwde3d3807_242f_497b_8534_843903b19107 * mw3cfafb6e_ff8f_4498_a6ec_01f5ab3724aa * mw8449a7b9_241f_49e1_9b2b_d137930055ce
   with mwde3d3807_242f_497b_8534_843903b19107 (kForward1) = 1e-05 1/(molecule*second)
9. reaction_14: IFNg/R complex + JAK1 + JAK 2 => JAK1 + JAK 2 + 2- STAT1
   rate = mw800aa960_9cb0_4aa9_909e_8d64f6d405da * mw224f4f33_f431_4af6_a8c9_89a753580eeb / (mwdfa32ab3_6d09_4197_981f_88dad6ee0cea + mw224f4f33_f431_4af6_a8c9_89a753580eeb)
   with mw800aa960_9cb0_4aa9_909e_8d64f6d405da (Vm1) = 50 molecule/second, mwdfa32ab3_6d09_4197_981f_88dad6ee0cea (Km1) = 10 molecule
10. reaction_16: 2 STAT1 => iNOS + NFAT5 [nucleus]
   rate = mw1a07da67_332a_4e9c_9357_a14542a60580 * mw3aa3958c_0296_4487_aa0b_2ab2c389a024^mwa38451e5_eea9_4447_8a27_a7caf6ea3522 / (mwe5ba6718_6092_4e7d_98fa_cb0c602340f3 + mw3aa3958c_0296_4487_aa0b_2ab2c389a024^mwa38451e5_eea9_4447_8a27_a7caf6ea3522)
   with mw1a07da67_332a_4e9c_9357_a14542a60580 (Vm1) = 1 molecule/second, mwa38451e5_eea9_4447_8a27_a7caf6ea3522 (n1) = 1, mwe5ba6718_6092_4e7d_98fa_cb0c602340f3 (Kp1) = 1 molecule
11. reaction_17: NFAT5 [cytoplasm] => IL-12 [nucleus]
   rate = mwba334afa_599f_4be0_8276_d8203498d4c2 * mwa551bfeb_637b_4ae3_8818_9b6beb4f2775^mw8d549edf_8246_4c57_bdfa_104085fbde07 / (mw79401ae4_2e5a_40c1_b96c_da1f6490cad0 + mwa551bfeb_637b_4ae3_8818_9b6beb4f2775^mw8d549edf_8246_4c57_bdfa_104085fbde07)
   with mwba334afa_599f_4be0_8276_d8203498d4c2 (Vm1) = 1 molecule/second, mw8d549edf_8246_4c57_bdfa_104085fbde07 (n1) = 1, mw79401ae4_2e5a_40c1_b96c_da1f6490cad0 (Kp1) = 1 molecule
12. reaction_23: 2- STAT1 => 2 STAT1
   rate = mw922cd9ce_1a8e_4bd9_8517_4fac5e32fec1 * mw2f61c122_1666_49aa_9686_ae78f4241be7
   with mw922cd9ce_1a8e_4bd9_8517_4fac5e32fec1 (kForward1) = 0.01 1/second
13. reaction_24: IL-10 [PM] + IL-10R => IL-10/R complex
   rate = mw1d5fe5db_40f9_44e8_bbb3_a44b782205e6 * mw4bfc211e_041a_431f_abc7_c6d89a91399f * mwfa4176a5_a848_49c5_81ff_19fec6fbb2ad
   with mw1d5fe5db_40f9_44e8_bbb3_a44b782205e6 (kForward1) = 1e-07 1/(molecule*second)
14. reaction_25: IL-10/R complex + Jak2 + Tyk2 => Tyk2 + Jak2 + 2-STAT 3 [cytoplasm]
   rate = mw987de911_ccd6_46e8_9b7d_a1fbbddf652f * mwcf0802e4_28be_47eb_ad3b_d033b212a41a / (mw168a2625_a1ff_49cb_ab51_e639f0f87e31 + mwcf0802e4_28be_47eb_ad3b_d033b212a41a)
   with mw987de911_ccd6_46e8_9b7d_a1fbbddf652f (Vm1) = 10 molecule/second, mw168a2625_a1ff_49cb_ab51_e639f0f87e31 (Km1) = 10 molecule
15. reaction_27: 2-STAT 3 [cytoplasm] => 2-STAT 3 [nucleus]
   rate = mw701637af_5490_4960_aed1_d47eeafaaccd * mw692a3b0d_eff6_49df_b10c_0b93db4457eb
   with mw701637af_5490_4960_aed1_d47eeafaaccd (kForward1) = 0.1 1/second
16. reaction_28: 2-STAT 3 [nucleus] => NFIL3 [nucleus] + HDAC3 [nucleus]
   rate = mw8a000767_e6de_4d9d_ba3e_45c18c5fd710 * mw8787fad4_4fd3_434b_a6b9_201fb61a7506^mw04b5cabb_2a70_42f8_bac7_e472c74d42dc / (mw5b5be459_a4f3_43f8_bb8a_d5a19255ec20 + mw8787fad4_4fd3_434b_a6b9_201fb61a7506^mw04b5cabb_2a70_42f8_bac7_e472c74d42dc)
   with mw8a000767_e6de_4d9d_ba3e_45c18c5fd710 (Vm1) = 120 molecule/second, mw5b5be459_a4f3_43f8_bb8a_d5a19255ec20 (Kp1) = 1 molecule, mw04b5cabb_2a70_42f8_bac7_e472c74d42dc (n1) = 1
17. reaction_29: NFIL3 [nucleus] => NFIL3 [cytoplasm]
   rate = mwcb71fffe_e747_40a6_bfac_c6693e3d2491 * mwcf4d4821_fe33_4cca_b43e_307dcbb54f67
   with mwcb71fffe_e747_40a6_bfac_c6693e3d2491 (kForward1) = 0.5 1/second
18. reaction_30: NFIL3 [cytoplasm] + IL-12 [nucleus] => NFIL3 [cytoplasm]
   rate = mw9d37006e_ac76_4761_9406_5ad8a7854d5a * mwf18d917a_09c3_46a6_bed7_761d60efa89f / (mwf45e8cbd_f008_4a30_9568_718268ba2b69 * (1 + mwb5efcf8a_e796_4ae2_96a5_e60394ebf303 / mwa44f90f3_e3da_49b0_8bd7_1375460af318) + mwf18d917a_09c3_46a6_bed7_761d60efa89f)
   with mw9d37006e_ac76_4761_9406_5ad8a7854d5a (Vm2) = 200 molecule/second, mwf45e8cbd_f008_4a30_9568_718268ba2b69 (Km1) = 1 molecule, mwa44f90f3_e3da_49b0_8bd7_1375460af318 (Ki1) = 10 molecule
19. reaction_31: HDAC3 [nucleus] => HDAC3 [cytoplasm]
   rate = mwa7da90d7_60f0_4e01_9d49_94294380c804 * mwcf3aa671_a394_422e_85ec_64d954a8371e
   with mwa7da90d7_60f0_4e01_9d49_94294380c804 (kForward1) = 0.5 1/second
20. reaction_32: HDAC3 [cytoplasm] + IL-12 [nucleus] => HDAC3 [cytoplasm]
   rate = mw73623b9a_b941_4617_bd37_96ec90c8aba7 * mwf18d917a_09c3_46a6_bed7_761d60efa89f / (mw4a943851_5f25_4697_a6eb_312e3701adec * (1 + mwdea83499_f794_433b_841b_e2293561e313 / mw7a2777a3_b52b_4254_8b82_6afa3a003a6d) + mwf18d917a_09c3_46a6_bed7_761d60efa89f)
   with mw73623b9a_b941_4617_bd37_96ec90c8aba7 (Vm2) = 80 molecule/second, mw4a943851_5f25_4697_a6eb_312e3701adec (Km1) = 1 molecule, mw7a2777a3_b52b_4254_8b82_6afa3a003a6d (Ki2) = 10 molecule
21. reaction_35: NFAT5 [nucleus] => NFAT5 [cytoplasm]
   rate = mw73f7b35b_6e12_47af_b903_469ca3797320 * mw5db10738_4ba9_4433_a25d_768f94e11908
   with mw73f7b35b_6e12_47af_b903_469ca3797320 (kForward1) = 0.01 1/second
22. reaction_37: NFAT5 [cytoplasm] => iNOS
   rate = mw6ae58789_80ba_4efe_89c5_b758d6ee2d76 * mwa551bfeb_637b_4ae3_8818_9b6beb4f2775^mw1dcde7aa_6e7d_4335_8a75_4b5f9fad49ec / (mw97db9352_4f02_40a1_a7fc_ebbbc06bfd91 + mwa551bfeb_637b_4ae3_8818_9b6beb4f2775^mw1dcde7aa_6e7d_4335_8a75_4b5f9fad49ec)
   with mw6ae58789_80ba_4efe_89c5_b758d6ee2d76 (Vm1) = 10 molecule/second, mw1dcde7aa_6e7d_4335_8a75_4b5f9fad49ec (n1) = 1, mw97db9352_4f02_40a1_a7fc_ebbbc06bfd91 (Kp1) = 1 molecule
23. reaction_38: IKK activation complex => IKB Kinase
   rate = mw2da61075_87a6_45d1_a908_48d396a2e718 * mw3d21cf30_3397_4719_9af5_ae2680358461
   with mw2da61075_87a6_45d1_a908_48d396a2e718 (kForward1) = 0.001 1/second
24. reaction_9: LPG + TLR4 => LPG/TLR4 complex
   rate = mwe3721790_949e_4fd0_aa18_1c146f83c35d * mwef13a3ed_9e75_4720_8d50_8afce1d93b2b * mwabd72bd3_7d19_4587_b351_b3464609a618
   with mwe3721790_949e_4fd0_aa18_1c146f83c35d (kForward1) = 5e-07 1/(molecule*second)
25. reaction_10: LPG/TLR4 complex => TPL2
   rate = mw473562f1_e914_413a_b2f2_b02788b00658 * mwa2e3bd36_d13c_444d_8524_8dde7ab9898c
   with mw473562f1_e914_413a_b2f2_b02788b00658 (kForward1) = 0.001 1/second
26. reaction_11: TPL2 => MEK1/2 + TPL2
   rate = mw24f3477c_beb0_4812_98d8_64dfdb6fb034 * mwabb29369_6451_4473_837e_03bd8e4ec7de / (mwe71e9734_fe60_4e20_9976_288ba75a95ae + mwabb29369_6451_4473_837e_03bd8e4ec7de)
   with mw24f3477c_beb0_4812_98d8_64dfdb6fb034 (Vm1) = 10 molecule/second, mwe71e9734_fe60_4e20_9976_288ba75a95ae (Km1) = 5 molecule
27. reaction_12: MEK1/2 => ERK1/2 + MEK1/2
   rate = mw29782abe_6f48_46f8_88ad_c2aebce3a3a7 * mw25c9e3dd_a064_4eb3_889e_72b3f420633d / (mw234c210f_f5f1_49c2_ab7b_e2970b1e506b + mw25c9e3dd_a064_4eb3_889e_72b3f420633d)
   with mw29782abe_6f48_46f8_88ad_c2aebce3a3a7 (Vm1) = 10 molecule/second, mw234c210f_f5f1_49c2_ab7b_e2970b1e506b (Km1) = 5 molecule
28. reaction_18: ERK1/2 => SP-1
   rate = mw5de83dc8_dacd_46a7_bd7d_87be912f97ea * mwc8f1b6f8_4270_4516_976e_f68628f89c9f / (mwe8131dd7_4d57_477f_b500_9e39a9b11a3a + mwc8f1b6f8_4270_4516_976e_f68628f89c9f)
   with mw5de83dc8_dacd_46a7_bd7d_87be912f97ea (Vm1) = 50 molecule/second, mwe8131dd7_4d57_477f_b500_9e39a9b11a3a (Km1) = 30 molecule
29. reaction_19: SP-1 => IL-10 [nucleus]
   rate = mw09e855ed_0a66_4407_922d_1e548c7e3872 * mw920335cb_50f6_483f_a8d8_ca9ba1a2d84b^mw9fff3cb9_9fa5_4d6c_9641_6cd7e855f2d1 / (mw4f63eeb5_d06c_40ad_bef1_1a17aff28c63 + mw920335cb_50f6_483f_a8d8_ca9ba1a2d84b^mw9fff3cb9_9fa5_4d6c_9641_6cd7e855f2d1)
   with mw09e855ed_0a66_4407_922d_1e548c7e3872 (Vm1) = 50 molecule/second, mw9fff3cb9_9fa5_4d6c_9641_6cd7e855f2d1 (n1) = 1, mw4f63eeb5_d06c_40ad_bef1_1a17aff28c63 (Kp1) = 25 molecule
30. reaction_20: IL-10 [nucleus] => IL-10 [cytoplasm]
   rate = mwa582e675_06bc_4916_b84d_272c905b2e1a * mw68941261_c4c4_4390_a3fc_f73d5a4431f5
   with mwa582e675_06bc_4916_b84d_272c905b2e1a (kForward1) = 0.0001 1/second
31. reaction_21: IL-10 [cytoplasm] => IL-10 [PM]
   rate = mw4fd0a373_e65c_4b67_9c26_3520208791d0 * mw645dd160_00ce_4720_a9e7_f0ef215d6a67
   with mw4fd0a373_e65c_4b67_9c26_3520208791d0 (kForward1) = 0.001 1/second
32. reaction_22: IL-12 [nucleus] => IL-12 [cytoplasm]
   rate = mw3f8d8eff_dfe0_47d3_9ee3_f2a05ed40a8b * mwf18d917a_09c3_46a6_bed7_761d60efa89f
   with mw3f8d8eff_dfe0_47d3_9ee3_f2a05ed40a8b (kForward1) = 1e-07 1/second
33. reaction_39: IL-12 [cytoplasm] => IL-12 [PM]
   rate = mwa21a0c40_6553_4bc9_818d_49963498c840 * mw241110e6_c76d_4849_a944_bb9aca277371
   with mwa21a0c40_6553_4bc9_818d_49963498c840 (kForward1) = 0 1/second
34. reaction_40: IL-12 R + IL-12 [PM] => IL-12/R
   rate = mwb1dfcfb1_e586_4876_acfa_df40dbea995e * mwf3313559_d81a_40de_ad12_a7cb77535eef * mw9525fee4_0aeb_48af_9b26_acd0f29f5f41
   with mwb1dfcfb1_e586_4876_acfa_df40dbea995e (kForward1) = 0 1/(molecule*second)
35. reaction_41: TYk2 + JAK2 + IL-12/R => TYk2 + JAK2 + 2 STAT4 [cytoplasm]
   rate = mw5889ce0b_3955_48a6_a63e_1871c39cd197 * mwa208a67f_54b6_45ef_b4fd_90fe667287c4 / (mw33806a98_0db7_404f_9241_417a62d1925e + mwa208a67f_54b6_45ef_b4fd_90fe667287c4)
   with mw5889ce0b_3955_48a6_a63e_1871c39cd197 (Vm1) = 1 molecule/second, mw33806a98_0db7_404f_9241_417a62d1925e (Km1) = 1 molecule
36. reaction_42: 2 STAT4 [cytoplasm] => 2 STAT4 [nucleus]
   rate = mw2dd328f4_9061_4c95_a676_27d45e25d2df * mwb36913a3_2736_46f9_8990_ada20a8f5294
   with mw2dd328f4_9061_4c95_a676_27d45e25d2df (kForward1) = 0 1/second
37. reaction_43: 2 STAT4 [nucleus] => IFN gamma [nucleus]
   rate = mw8aabc93e_99c4_40b8_9181_bbf77255d86d * mw7f199dc2_0a62_45d7_a1dd_2ccbeb02e27b^mwe90a6ea1_865f_45af_8e7f_085a58f3d366 / (mw3ddd9085_514d_472e_a18f_e3236f8546d0 + mw7f199dc2_0a62_45d7_a1dd_2ccbeb02e27b^mwe90a6ea1_865f_45af_8e7f_085a58f3d366)
   with mw8aabc93e_99c4_40b8_9181_bbf77255d86d (Vm1) = 1 molecule/second, mwe90a6ea1_865f_45af_8e7f_085a58f3d366 (n1) = 1, mw3ddd9085_514d_472e_a18f_e3236f8546d0 (Kp1) = 1 molecule/second
38. reaction_44: IFN gamma [nucleus] => IFN g
   rate = mwea22093a_5ed3_48ba_8cbb_5eac4073bcf9 * mw63fba740_8c32_4308_b27f_a5c1eea2221b
   with mwea22093a_5ed3_48ba_8cbb_5eac4073bcf9 (kForward1) = 0.2 1/second
39. reaction_45: IFN g => PM IFN g
   rate = mw3e5ab3f8_c4f6_4f31_9363_ba13acc1e286 * mw1a35c486_7d05_4436_9876_766365a69447
   with mw3e5ab3f8_c4f6_4f31_9363_ba13acc1e286 (kForward1) = 0.1 1/second
40. reaction_15: 2 STAT1 => IL-12 [nucleus]
   rate = mwca2fc436_2c05_44af_ae66_616aa5099f2d * mw3aa3958c_0296_4487_aa0b_2ab2c389a024^mw311fb778_6a46_4c4b_8e05_ef62802c8964 / (mw6a2cf803_6086_41ce_bc3c_c5570e9ee389 + mw3aa3958c_0296_4487_aa0b_2ab2c389a024^mw311fb778_6a46_4c4b_8e05_ef62802c8964)
   with mwca2fc436_2c05_44af_ae66_616aa5099f2d (Vm1) = 1 molecule/second, mw311fb778_6a46_4c4b_8e05_ef62802c8964 (n1) = 1, mw6a2cf803_6086_41ce_bc3c_c5570e9ee389 (Kp1) = 1 molecule
41. reaction_8: NF KB => IL-12 [nucleus] + NLRP3
   rate = mw684034e1_4467_4067_9fc3_cf13711bbfc3 * mw1c6287b4_64fe_498e_bc2b_6be99458ad39^mw566067d9_eccd_4415_9836_a73abe7298de / (mwa00930d4_49f5_4c3f_86ec_fc9a1489f5bc + mw1c6287b4_64fe_498e_bc2b_6be99458ad39^mw566067d9_eccd_4415_9836_a73abe7298de)
   with mw684034e1_4467_4067_9fc3_cf13711bbfc3 (Vm1) = 100 molecule/second, mw566067d9_eccd_4415_9836_a73abe7298de (n1) = 1, mwa00930d4_49f5_4c3f_86ec_fc9a1489f5bc (Kp1) = 50 molecule
42. reaction_26: IL-10 [cytoplasm] => SHP-1
   rate = mw49fe9a32_6f19_4a64_ade5_8adafae96782 * mw645dd160_00ce_4720_a9e7_f0ef215d6a67
   with mw49fe9a32_6f19_4a64_ade5_8adafae96782 (kForward1) = 1 1/second
43. reaction_33: SHP-1 + NFAT5 [cytoplasm] => SHP-1
   rate = mw69b02625_d632_433b_81f6_eea196742eaf * mwa551bfeb_637b_4ae3_8818_9b6beb4f2775 / ((mw38320e88_4189_47f7_a6f2_a6fcb6002b62 + mwa551bfeb_637b_4ae3_8818_9b6beb4f2775) * (1 + mwa62073e4_ebdd_4885_9f30_9bee31739b3e / mwbe666449_f1df_455a_aa11_c5383de04c4d))
   with mw69b02625_d632_433b_81f6_eea196742eaf (Vm1) = 0 molecule/second, mw38320e88_4189_47f7_a6f2_a6fcb6002b62 (Ks1) = 0 molecule, mwbe666449_f1df_455a_aa11_c5383de04c4d (Ki1) = 1 molecule
44. reaction_34: SHP-1 + Active p65 p50 => SHP-1
   rate = mwf87577fe_855f_4c10_8df2_5a20f2ae563f * mwbd3230d1_c648_4f13_bd32_ebcbcd5d2a83 / (mwf8ebe756_5a77_49c5_8a46_a08d5074d67b * (1 + mwa62073e4_ebdd_4885_9f30_9bee31739b3e / mw33345ba9_c6c9_411c_97c0_3cf99e62c8de) + mwbd3230d1_c648_4f13_bd32_ebcbcd5d2a83)
   with mwf87577fe_855f_4c10_8df2_5a20f2ae563f (Vm1) = 10 molecule/second, mwf8ebe756_5a77_49c5_8a46_a08d5074d67b (Km1) = 1 molecule, mw33345ba9_c6c9_411c_97c0_3cf99e62c8de (Ki1) = 10 molecule
45. reaction_36: NFAT5 [cytoplasm] => NLRP3
   rate = mw6c56b84e_63cd_4ffd_b0ff_1d3e4ce7505f * mwa551bfeb_637b_4ae3_8818_9b6beb4f2775^mw44edf129_9ae5_444a_b855_ae445fe06685 / (mw59efc120_d39d_44f4_9244_7b045e88f622 + mwa551bfeb_637b_4ae3_8818_9b6beb4f2775^mw44edf129_9ae5_444a_b855_ae445fe06685)
   with mw6c56b84e_63cd_4ffd_b0ff_1d3e4ce7505f (Vm1) = 1 molecule/second, mw44edf129_9ae5_444a_b855_ae445fe06685 (n1) = 1, mw59efc120_d39d_44f4_9244_7b045e88f622 (Kp1) = 1 molecule
46. reaction_46: 2-STAT 3 [nucleus] + NLRP3 => 2-STAT 3 [nucleus]
   rate = mwfb62b3c5_6a4c_49dd_aea2_99dccdf8b71a * mw3cfa2abe_7a36_4463_9e88_2fa5a5376dd0 / ((mw23375b0e_8d9b_4cd7_b6ac_0799980456ad + mw3cfa2abe_7a36_4463_9e88_2fa5a5376dd0) * (1 + mw8787fad4_4fd3_434b_a6b9_201fb61a7506 / mw5bca0f7b_7a2d_4ab7_8886_6b86a5f7e767))
   with mwfb62b3c5_6a4c_49dd_aea2_99dccdf8b71a (Vm1) = 1 molecule/second, mw23375b0e_8d9b_4cd7_b6ac_0799980456ad (Ks1) = 1 molecule, mw5bca0f7b_7a2d_4ab7_8886_6b86a5f7e767 (Ki1) = 1 molecule